MAP3K group
Homo sapiens, Phospho.ELM

Substrates and sites (1):
- MAP2K1 (mitogen-activated protein kinase kinase 1): S218 DFGVSGQLIDSMANSFVGTRS; S222 SGQLIDSMANSFVGTRSYMSP; PMID 7624324, 15466476
